phosphatidylcholine biosynthesis I

Organism: Saccharomyces cerevisiae S288C
Source: YeastPathways SGD 22.5

Reactions in order:
1. choline + ATP => H+ + phosphocholine + ADP (EC 2.7.1.32; CHOLINE-KINASE-RXN)
   enzyme: bifunctional choline kinase/ethanolamine kinase, encoded by EKI1 (YDR147W)
   enzyme: choline kinase, encoded by CKI1 (YLR133W); cofactors: Mg2+; inhibited by ADP, Hg2+, Cu2+; Km ATP 90 µM, choline 270 µM; evidence: experimental, PMID 9506987. Note: Activity was absolutely dependent on Mg2+ and Mn2+ Co2+ and Ca2+ could not substitute. Activity was labile above 30 °C. The reaction was reversible in vitro, with the reverse direction favored. The activity showed saturation kinetics with respect to choline, but positive cooperative kinetics with respect to ATP. Kinetic analysis indicated that the enzyme utilizes a sequential Bi Bi reaction mechanism. ethanolamine was a poor substrate and a poor inhibitor of enzyme activity. Inhibition of activity by ADP was shown to occur by a complex mechanism with respect to ATP and choline. It was suggested that regulation by ATP and ADP may be physiologically relevant [PMID 9506987].
2. H+ + phosphocholine + CTP => CDP-choline + diphosphate (EC 2.7.7.15; 2.7.7.15-RXN)
   enzyme: choline-phosphate cytidylyltransferase, encoded by PCT1 (YGR202C); Km CTP 1420 µM, phosphocholine 800 µM; kcat phosphocholine 31.3 /s; evidence: experimental, PMID 11162399. Note: The purified, delipidated enzyme was activated by lipid vesicles containing a 1:1 molar ratio of phosphatidylcholine:oleate. The kinetic parameters shown here are for lipid-activated enzyme. Lipid activation resulted in an increase in the Kcat value [PMID 11162399].
3. a 1,2-diacyl-sn-glycerol + CDP-choline => a phosphatidylcholine + CMP + H+ (EC 2.7.8.2; RXN-5781)
   enzyme: diacylglycerol cholinephosphotransferase, encoded by EPT1 (YHR123W)
   enzyme: diacylglycerol cholinephosphotransferase, encoded by CPT1 (YNL130C); cofactors: a phospholipid; activated by Mg2+; inhibited by decylglucoside, CMP, octyl β-D-glucopyranoside; Km CDP-choline 110 µM; evidence: experimental, PMID 1847919. Note: The activity of this enzyme was studied in membrane preparations using a mixed micellar assay containing enzyme, detergent (Triton X-100) and lipid substrate. Phospholipid and divalent metal ions were absolutely required as cofactors. The enzyme was relatively specific for CDP-choline and CDP-N-dimethylethanolamine as substrates. 1,2-dioctanoylglycerol was not a substrate. a ceramide was not a substrate when used in combination with CDP-choline [PMID 1847919].

Genes (5): EKI1, CKI1, PCT1, EPT1, CPT1

Identifier: PWY3O-450
Synonyms: CDP-choline pathway; Kennedy pathway
Pathway class: Phosphatidylcholine Biosynthesis
Part of: superpathway of phospholipid biosynthesis; superpathway of phosphatidic acid and phospholipid biosynthesis
Linked pathways: a phosphatidylcholine -> phospholipids degradation
Evidence: author statement
References: PMID 16807089
